Category: vomeronasal
Organism: Homo sapiens
Source: Almen2009, functional category of intercellular communication
Parent category: receptor

Members (5):
VN1R1, VN1R2, VN1R3, VN1R4, VN1R5